# hypothetical protein (PA4877)

Organism: Pseudomonas aeruginosa PAO1
Location: Unknown
General function: DNA-templated transcription, termination

## Gene Ontology
Process: DNA-templated transcription, termination